Organism: Homo sapiens

Regulation collected from pathway and interaction resources:
1. GAD1+SLC32A1 complex acts on [this gene product] [CellChatDB, CellPhoneDB; PMID 30541966, 32871173]
2. GAD1+SLC6A1 complex acts on [this gene product] [CellChatDB, CellPhoneDB; PMID 30541966, 32871173]
3. GAD1+SLC6A11 complex acts on [this gene product] [CellChatDB, CellPhoneDB; PMID 30541966, 32871173]
4. GAD1+SLC6A12 complex acts on [this gene product] [CellChatDB, CellPhoneDB; PMID 30541966, 32871173]
5. GAD1+SLC6A13 complex acts on [this gene product] [CellChatDB, CellPhoneDB; PMID 30541966, 32871173]
6. GAD1+SLC6A6 complex acts on [this gene product] [CellChatDB, CellPhoneDB; PMID 30541966, 32871173]
7. GAD1+SLC6A8 complex acts on [this gene product] [CellChatDB, CellPhoneDB; PMID 30541966, 32871173]
8. GAD2+SLC32A1 complex acts on [this gene product] [CellChatDB, CellPhoneDB; PMID 30541966, 32871173]
9. GAD2+SLC6A1 complex acts on [this gene product] [CellChatDB, CellPhoneDB; PMID 30541966, 32871173]
10. GAD2+SLC6A11 complex acts on [this gene product] [CellChatDB, CellPhoneDB; PMID 30541966, 32871173]
11. GAD2+SLC6A12 complex acts on [this gene product] [CellChatDB, CellPhoneDB; PMID 30541966, 32871173]
12. GAD2+SLC6A13 complex acts on [this gene product] [CellChatDB, CellPhoneDB; PMID 30541966, 32871173]
13. GAD2+SLC6A6 complex acts on [this gene product] [CellChatDB, CellPhoneDB; PMID 30541966, 32871173]
14. GAD2+SLC6A8 complex acts on [this gene product] [CellChatDB, CellPhoneDB; PMID 30541966, 32871173]
15. GNB3 (Guanine nucleotide-binding protein G(I)/G(S)/G(T) subunit beta-3) acts on [this gene product] [CellTalkDB, EMBRACE, Fantom5, STRING, iTALK; PMID 32196115]
16. PRKACA (cAMP-dependent protein kinase catalytic subunit alpha) inhibits [this gene product] [SIGNOR, iPTMnet; PMID 11976702]
17. Signalling regulators without a cited paper, each activates [this gene product]: GAD1 [Wang]
18. AR (Androgen receptor) regulates transcription of [this gene product] [HTRIdb; PMID 20610535]
19. Phosphorylation at Ser893 by PRKACA [SIGNOR; PMID 11976702]
20. Binding partners, no direction known: ATF4 [HPRD, SPIKE; PMID 11087824, 16189514]; GABBR1 [BioGRID, DIP, HINT, HPMR, HPRD, IntAct, Lit-BM-17, SPIKE; PMID 26817839, 24305054, 16724110, 24658140, 24778228, 32494023, 32555460, 32580208, 32581365, 33058878, 33911284, 9872316, 10917635, 10075644]; NSF [HPRD, IntAct, Lit-BM-17, SPIKE; PMID 16724110]; SH3GL3 [HPRD, SPIKE; PMID 16169070, 16713569]

Intercellular roles and location: cell surface, extracellular, intracellular, ion channel, plasma membrane, plasma membrane transmembrane, receptor, transmembrane, transporter

Target: GABBR2
Identifier: O75899
Protein name: Gamma-aminobutyric acid type B receptor subunit 2